A compound

## Properties
Formula: CH6N4S
Exact mass: 106.0313
Mol weight: 106.1501

This compound is Thiocarbohydrazide.
KEGG compound C11214
Also called: 1,3-Diamino-2-thiourea

## Cross-references
CAS: 2231-57-4
PubChem: 13394
ChEBI: 9549
NIKKAJI: J48.453I
